EC 3.4.24.86: ADAM 17 endopeptidase (BRENDA) (part 1 of 14)
Reaction: Narrow endopeptidase specificity. Cleaves Pro-Leu-Ala-Gln-Ala-/-Val-Arg-Ser-Ser-Ser in the membrane-bound, 26-kDa form of tumor necrosis factor alpha (TNFalpha). Similarly cleaves other membrane-anchored, cell-surface proteins to 'shed' the extracellular domains
Class: Hydrolases > Acting on peptide bonds (peptidases) > Metalloendopeptidases
Synonyms: (TACE/ADAM17/CD156q), (TACE:ADAM17), a disintegrin and metalloprotease 17, ADAM-17, ADAM17, ADAM17 proteinase, ADAM17/tumor necrosis factor-alpha (TNF-A)converting enzyme, ADAMTS-2, CD156, H-TACE, human TACE B, metalloprotease TACE, metalloprotease-disintegrin tumour necrosis factor alpha convertase, metalloproteinase ADAM17, pro tumor necrosis factor cleavage enzyme, pro-tumor necrosis factor-alpha-processing enzyme, proteinase, pro-tumor necrosis factor (9CI), sheddase, TACE, TACE proteinase, TACE/ADAM17, TNF-alpha convertase, TNF-alpha converting enzyme, TNF-alpha processing protease, tumor necrosis factor alpha convertase, tumor necrosis factor alpha converting enzyme, tumor necrosis factor alpha-converting enzyme, tumor necrosis factor-alpha converting enzyme, tumor necrosis factor-alpha-converting enzyme, tumour necrosis factor alpha-converting enzyme

Protein in Homo sapiens: human [Buxbaum 1998, Nelson 1999, Satoh 1999, Becherer 2000]; human; human monocytic cell line THP-1 [Cerretti 1999]; human; MonoMac 6 cells [Milla 1999, Moss 1999]; human; HeLa cells [Brou 2000]; human; HeLa cells; human monocytic cell line THP-1 [Doedens 2000]; studied in [Gottschalk 2000, Satoh 2000, Zhang 2000, Garton 2001, Holms 2001, Lee 2001, Moss 2001, Rabinowitz 2001, Tsou 2001, Xue 2001, Jin 2002, Kottirsch 2002, Lee 2002, Sunnarborg 2002, Xu 2002, Canault 2006a, Zatovicova 2005, Ringel 2006, Bergmeier 2004, Allinson 2004, Gonzales 2004, Lukacova 2005, Kurz 2005, Wang 2006, Canault 2007]; studied in [Huang 2007, Chun 2008, Condon 2007, Walcheck 2006, Schaff 2008, Qu 2007, Obeid 2007, Solomon 2007, Ingram 2006, Kirkegaard 2008, Murumkar 2009, Bostanci 2008, Serwin 2008, Zhu 2008, Morange 2008, Hung 2008, Willems 2010, Peng 2010, Ratchford 2010, Oksala 2009, Hiasa 2009, Maeaettae 2009, Brill 2009, Xu 2010, Saha 2010]; studied in [Sisto 2009a, Sisto 2009b, Yin 2009, Feng 2009, Szalad 2009, Boutet 2009, Wang 2010, Liu 2009a, Hurst 2009, Vahdat 2010, Kwak 2009, Wu 2011, Junyent 2009, Bostanci 2009, Yu 2010, Lee 2011, Baumgart 2010, Zhao 2011, Malapeira 2011, Udechukwu 2017, Lorenzen 2016, Folkesson 2015]; ADAM17 (P78536) (accession number for cytoplasmic domain coding sequence) [Reddy 2000]; human monocytic cell line THP-1 [Schloendorff 2000]; Ntera2/cl.D1, human embryonal carcinoma cell line; MonoMac 6 cells [Skovronsky 2001]; HEK293 cells [Vincent 2001]; HUVECs [Black 2002]; MonoMac 6 cells [Mohan 2002]; SH-SY5Y; human monocytic cell line THP-1; HEK293 cells [Parkin 2002]; recombinant [Hinkle 2004, Cruz 2004]; ADAM17 (P78536) [Solomon 2004, Mazzola 2008, Kuruppu 2014, Vahidi 2014, Wang 2013, Xiao 2012, Breshears 2012, Minond 2012, Stawikowska 2013, Patel 2014, Oikawa 2014, Lin 2012, Liu 2014, Jing 2015, Raikwar 2014, Rizza 2015, Duesterhoeft 2015, Groth 2016, Qian 2016, Shen 2018, Arai 2018, Li 2019, Pavlenko 2019, Yoneyama 2017, Knapinska 2015]

References:
[Buxbaum 1998] Buxbaum, J.D.; Liu, K.N.; Luo, Y.; Slack, J.L.; Stocking, K.L.; Peschon, J.J.; Johnson, R.S.; Castner, B.J.; Cerretti, D.P.; Black, R.A. Evidence that tumor necrosis factor alpha converting enzyme is involved in regulated alpha-secretase cleavage of the Alzheimer amyloid protein precursor (1998), J. Biol. Chem., 273, 27765-27767.
[Cerretti 1999] Cerretti, D.P. Characterization of the tumor necrosis factor alpha-converting enzyme, TACE/ADAM17 (1999), Biochem. Soc. Trans., 27, 219-223.
[Milla 1999] Milla, M.E.; Leesnitzer, M.A.; Moss, M.L.; Clay, W.C.; Carter, H.L.; Miller, A.B.; Su, J.L.; Lambert, M.H.; Willard, D.H.; Sheeley, D.M.; Kost, T.A.; Burkhart, W.; Moyer, M.; Blackburn, R.K.; Pahel, G.L.; Mitchell, J.L.; Hoffman, C.R.; Becherer, J.D. Specific sequence elements are required for the expression of functional tumor necrosis factor-alpha-converting enzyme (TACE) (1999), J. Biol. Chem., 274, 30563-30570.
[Moss 1999] Moss, M.; Becherer, J.D.; Milla, M.; Pahel, G.; Lambert, M.; Andrews, R.; Frye, S.; Haffner, C.; Cowan, D.; Maloney, P.; Dixon, E.P.; Jansen, M.; Vitek, M.P.; Mitchell, J.; Leesnitzer, T.; Warner, J.; Conway, J.; Bickett, D.M.; Bird, M.; Priest, R.; Reinhard, J.; Lin, P. TNF.alpha. converting enzyme (1999), Metalloproteinases as targets for anti-inflammatory drugs, (Bottomley, K. M. K; Bradshaw, D. ; Nixon, J. S. eds. ), , 187-203.
[Nelson 1999] Nelson, K.K.; Schlondorff, J.; Blobel, C.P. Evidence for an interaction of the metalloprotease-disintegrin tumor necrosis factor alpha convertase (TACE) with mitotic arrest deficient 2 (MAD2), and of the metalloprotease-disintegrin MDC9 with a novel MAD2-related protein, MAD2.beta (1999), Biochem. J., 343, 673-680.
[Satoh 1999] Satoh, M.; Nakamura, M.; Saitoh, H.; Satoh, H.; Maesawa, C.; Segawa, I.; Tashiro, A.; Hiramori, K. Tumor necrosis factor-.alpha.-converting enzyme and tumor necrosis factor-.alpha. in human dilated cardiomyopathy (1999), Circulation, 99, 3260-3265.
[Becherer 2000] Becherer, J.D.; Lambert, M.H.; Andrews, R.C. The tumor necrosis factor-alpha converting enzyme (2000), Handbook of Experimental Pharmacology, (von der Helm, K. ; Korant, B. C. ; Cheronis, J. C. eds. ), 140, 235-258.
[Brou 2000] Brou, C.; Logeat, F.; Gupta, N.; Bessia, C.; LeBail, O.; Doedens, J.R.; Cumano, A.; Roux, P.; Black, R.A.; Israel, A. A novel proteolytic cleavage involved in notch signaling: the role of the disintegrin-metalloprotease TACE (2000), Mol. Cell, 5, 207-216.
[Doedens 2000] Doedens, J.R.; Black, R.A. Stimulation-induced down-regulation of tumor necrosis factor-alpha converting enzyme (2000), J. Biol. Chem., 275, 14598-14607.
[Gottschalk 2000] Gottschalk, C.; Malberg, K.; Arndt, M.; Schmitt, J.; Roessner, A.; Schultze, D.; Kleinstein, J.; Ansorge, S. Matrix metalloproteinases and TACE play a role in the pathogenesis of endometriosis (2000), Adv. Exp. Med. Biol., 477, 483-486.
[Reddy 2000] Reddy, P.; Slack, J.L.; Davis, R.; Cerretti, D.P.; Kozlosky, C.J.; Blanton, R.A.; Shows, D.; Peschon, J.J.; Black, R.A. Functional analysis of the domain structure of tumor necrosis factor-alpha converting enzyme (2000), J. Biol. Chem., 275, 14608-14614.
[Satoh 2000] Satoh, M.; Nakamura, M.; Satoh, H.; Saitoh, H.; Segawa, I.; Hiramori, K. Expression of tumor necrosis factor-alpha-converting enzyme and tumor necrosis factor-alpha in human myocarditis (2000), J. Am. Coll. Cardiol., 36, 1288-1294.
[Schloendorff 2000] Schloendorff, J.; Becherer, J.D.; Blobel, C.P. Intracellular maturation and localization of the tumor necrosis factor alpha convertase (TACE) (2000), Biochem. J., 347, 131-138.
[Zhang 2000] Zhang, Y.; Jiang, J.; Black, R.A.; Baumann, G.; Frank, S.J. Tumor necrosis factor-alpha converting enzyme (TACE) is a growth hormone binding protein (GHBP) sheddase: the metalloprotease TACE/ADAM-17 is critical for (PMA-induced) GH receptor proteolysis and GHBP generation (2000), Endocrinology, 141, 4342-4348.
[Garton 2001] Garton, K.J.; Gough, P.J.; Blobel, C.P.; Murphy, G.; Greaves, D.R.; Dempsey, P.J.; Raines, E.W. Tumor necrosis factor-alpha-converting enzyme (ADAM17) mediates the cleavage and shedding of fractalkine (CX3CL1) (2001), J. Biol. Chem., 276, 37993-38001.
[Holms 2001] Holms, J.; Mast, K.; Marcotte, P.; Elmore, I.; Li, J.; Pease, L.; Glaser, K.; Morgan, D.; Michaelides, M.; Davidsen, S. Discovery of selective hydroxamic acid inhibitors of tumor necrosis factor-alpha converting enzyme (2001), Bioorg. Med. Chem. Lett., 11, 2907-2910.
[Lee 2001] Lee, M.H.; Knauper, V.; Becherer, J.D.; Murphy, G. Full-Length and N-TIMP-3 display equal inhibitory activities toward TNF-alpha convertase (2001), Biochem. Biophys. Res. Commun., 280, 945-950.
[Moss 2001] Moss, M.L.; White, J.M.; Lambert, M.H.; Andrews, R.C. TACE and other ADAM proteases as targets for drug discovery (2001), Drug Discov. Today, 6, 417-426.
[Rabinowitz 2001] Rabinowitz, M.H.; Andrews, R.C.; Becherer, J.D.; Bickett, D.M.; Bubacz, D.G.; Conway, J.G.; Cowan, D.J.; Gaul, M.; Glennon, K.; Lambert, M.H.; Leesnitzer, M.A.; McDougald, D.L.; Moss, M.L.; Musso, D.L.; Rizzolio, M.C. Design of selective and soluble inhibitors of tumor necrosis factor-alpha converting enzyme (TACE) (2001), J. Med. Chem., 44, 4252-4267.
[Skovronsky 2001] Skovronsky, D.M.; Fath, S.; Lee, V.M.Y.; Milla, M.E. Neuronal localization of the TNFalpha converting enzyme (TACE) in brain tissue and its correlation to amyloid plaques (2001), J. Neurobiol., 49, 40-46.
[Tsou 2001] Tsou, C.L.; Haskell, C.A.; Charo, I.F. Tumor necrosis factor-alpha-converting enzyme mediates the inducible cleavage of fractalkine (2001), J. Biol. Chem., 276, 44622-44626.
[Vincent 2001] Vincent, B.; Paitel, E.; Saftig, P.; Frobert, Y.; Hartmann, D.; De Strooper, B.; Grassi, J.; Lopez-Perez, E.; Checler, F. The disintegrins ADAM10 and TACE contribute to the constitutive and phorbol ester-regulated normal cleavage of the cellular prion protein (2001), J. Biol. Chem., 276, 37743-37746.
[Xue 2001] Xue, C.B.; He, X.; Corbett, R.L.; Roderick, J.; Wasserman, Z.R.; Liu, R.Q.; Jaffee, B.D.; Covington, M.B.; Qian, M.; Trzaskos, J.M.; Newton, R.C.; Magolda, R.L.; Wexler, R.R.; Decicco, C.P. Discovery of macrocyclic hydroxamic acids containing biphenylmethyl derivatives at P1', a series of selective TNF-alpha converting enzyme inhibitors with potent cellular activity in the inhibition of TNF-alpha release (2001), J. Med. Chem., 44, 3351-3354.
[Black 2002] Black, R.A. Tumor necrosis factor-alpha converting enzyme (2002), Int. J. Biochem. Cell Biol., 34, 1-5.
[Jin 2002] Jin, G.; Huang, X.; Black, R.; Wolfson, M.; Rauch, C.; McGregor, H.; Ellestad, G.; Cowling, R. A Continuous fluorimetric assay for tumor necrosis factor-alpha converting enzyme (2002), Anal. Biochem., 302, 269-275.
[Kottirsch 2002] Kottirsch, G.; Koch, G.; Feifel, R.; Neumann, U. beta-aryl-succinic acid hydroxamates as dual inhibitors of matrix metalloproteinases and tumor necrosis factor alpha converting enzyme (2002), J. Med. Chem., 45, 2289-2293.
[Lee 2002] Lee, M.H.; Verma, V.; Maskos, K.; Nath, D.; Knauper, V.; Dodds, P.; Amour, A.; Murphy, G. Engineering N-terminal domain of tissue inhibitor of metalloproteinase (TIMP)-3 to be a better inhibitor against tumour necrosis factor-alpha-converting enzyme (2002), Biochem. J., 364, 227-234.
[Mohan 2002] Mohan, M.J.; Seaton, T.; Mitchell, J.; Howe, A.; Blackburn, K.; Burkhart, W.; Moyer, M.; Patel, I.; Waitt, G.M.; Becherer, J.D.; Moss, M.L.; Milla, M.E. The tumor necrosis factor-alpha converting enzyme (TACE): A unique metalloproteinase with highly defined substrate selectivity (2002), Biochemistry, 41, 9462-9469.
[Parkin 2002] Parkin, E.T.; Trew, A.; Christie, G.; Faller, A.; Mayer, R.; Turner, A.J.; Hooper, N.M. Structure-activity relationship of hydroxamate-based inhibitors on the secretases that cleave the amyloid precursor protein, angiotensin converting enzyme, CD23, and pro-tumor necrosis factor-alpha (2002), Biochemistry, 41, 4972-4981.
[Sunnarborg 2002] Sunnarborg, S.W.; Hinkle, C.L.; Stevenson, M.; Russell, W.E.; Raska, C.S.; Peschon, J.J.; Castner, B.J.; Gerhart, M.J.; Paxton, R.J.; Black, R.A.; Lee, D.C. Tumor necrosis factor-alpha converting enzyme (TACE) regulates epidermal growth factor receptor ligand availability (2002), J. Biol. Chem., 277, 12838-12845.
[Xu 2002] Xu, H.; Uysal, K.T.; Becherer, J.D.; Arner, P.; Hotamisligil, G.S. Altered tumor necrosis factor-alpha (TNF-alpha) processing in adipocytes and increased expression of transmembrane TNF-alpha in obesity (2002), Diabetes, 51, 1876-1883.
[Canault 2006a] Canault, M.; Peiretti, F.; Kopp, F.; Bonardo, B.; Bonzi, M.; Coudeyre, J.; Alessi, M.; Juhan-Vague, I.; Nalbone, G. The TNF alpha converting enzyme (TACE/ADAM17) is expressed in the atherosclerotic lesions of apolipoprotein E-deficient mice: Possible contribution to elevated plasma levels of soluble TNF alpha receptors (2006), Atherosclerosis, 187, 82-91.
[Zatovicova 2005] Zatovicova, M.; Sedlakova, O.; Svastova, E.; Ohradanova, A.; Ciampor, F.; Arribas, J.; Pastorek, J.; Pastorekova, S. Ectodomain shedding of the hypoxia-induced carbonic anhydrase IX is a metalloprotease-dependent process regulated by TACE/ADAM17 (2005), Br. J. Cancer, 93, 1267-1276.
[Ringel 2006] Ringel, J.; Jesnowski, R.; Moniaux, N.; Luettges, J.; Ringel, J.; Choudhury, A.; Batra, S.K.; Kloeppel, G.; Loehr, M. Aberrant expression of a disintegrin and metalloproteinase 17/tumor necrosis factor-alpha converting enzyme increases the malignant potential in human pancreatic ductal adenocarcinoma (2006), Cancer Res., 66, 9045-9053.
[Bergmeier 2004] Bergmeier, W.; Piffath, C.L.; Cheng, G.; Dole, V.S.; Zhang, Y.; von Andrian, U.H.; Wagner, D.D. Tumor necrosis factor-alpha-converting enzyme (ADAM17) mediates GPIba shedding from platelets in vitro and in vivo (2004), Circ. Res., 95, 677-683.
[Allinson 2004] Allinson, T.M.; Parkin, E.T.; Condon, T.P.; Schwager, S.L.; Sturrock, E.D.; Turner, A.J.; Hooper, N.M. The role of ADAM10 and ADAM17 in the ectodomain shedding of angiotensin converting enzyme and the amyloid precursor protein (2004), Eur. J. Biochem., 271, 2539-2547.
[Hinkle 2004] Hinkle, C.L.; Sunnarborg, S.W.; Loiselle, D.; Parker, C.E.; Stevenson, M.; Russell, W.E.; Lee, D.C. Selective roles for tumor necrosis factor alpha-converting enzyme/ADAM17 in the shedding of the epidermal growth factor receptor ligand family: The juxtamembrane stalk determines cleavage efficiency (2004), J. Biol. Chem., 279, 24179-24188.
[Gonzales 2004] Gonzales, P.E.; Solomon, A.; Miller, A.B.; Leesnitzer, M.A.; Sagi, I.; Milla, M.E. Inhibition of the tumor necrosis factor-alpha-converting enzyme by its pro domain (2004), J. Biol. Chem., 279, 31638-31645.
[Solomon 2004] Solomon, A.; Rosenblum, G.; Gonzales, P.E.; Leonard, J.D.; Mobashery, S.; Milla, M.E.; Sagi, I. Pronounced diversity in electronic and chemical properties between the catalytic zinc sites of tumor necrosis factor-alpha-converting enzyme and matrix metalloproteinases despite their high structural similarity (2004), J. Biol. Chem., 279, 31646-31654.
[Cruz 2004] Cruz, A.C.; Frank, B.T.; Edwards, S.T.; Dazin, P.F.; Peschon, J.J.; Fang, K.C. Tumor necrosis factor-alpha-converting enzyme controls surface expression of c-Kit and survival of embryonic stem cell-derived mast Cells (2004), J. Biol. Chem., 279, 5612-5620.
[Lukacova 2005] Lukacova, V.; Zhang, Y.; Kroll, D.M.; Raha, S.; Comez, D.; Balaz, S. A comparison of the binding sites of matrix metalloproteinases and tumor necrosis factor-alpha converting enzyme: implications for selectivity (2005), J. Med. Chem., 48, 2361-2370.
[Kurz 2005] Kurz, M.; Pischel, H.; Hartung, H.; Kieseier, B.C. Tumor necrosis factor-alpha-converting enzyme is expressed in the inflamed peripheral nervous system (2005), J. Peripher. Nerv. Syst., 10, 311-318.
[Wang 2006] Wang, Y.; Sul, H.S. Ectodomain shedding of preadipocyte factor 1 (Pref-1) by tumor necrosis factor alpha converting enzyme (TACE) and inhibition of adipocyte differentiation (2006), Mol. Cell. Biol., 26, 5421-5435.
[Canault 2007] Canault, M.; Leroyer, A.S.; Peiretti, F.; Leseche, G.; Tedgui, A.; Bonardo, B.; Alessi, M.; Boulanger, C.M.; Nalbone, G. Microparticles of human atherosclerotic plaques enhance the shedding of the tumor necrosis factor-alpha converting enzyme/ADAM17 substrates, tumor necrosis factor and tumor necrosis factor receptor-1 (2007), Am. J. Pathol., 171, 1713-1723.
[Huang 2007] Huang, A.; Joseph-McCarthy, D.; Lovering, F.; Sun, L.; Wang, W.; Xu, W.; Zhu, Y.; Cui, J.; Zhang, Y.; Levin, J.I. Structure-based design of TACE selective inhibitors: Manipulations in the S1-S3 pocket (2007), Bioorg. Med. Chem., 15, 6170-6181.
[Chun 2008] Chun, K.; Park, S.; Kim, H.M.; Choi, Y.; Kim, M.; Park, C.; Joe, B.; Chun, T.G.; Choi, H.; Lee, H.; Hong, S.H.; Kim, M.S.; Nam, K.; Han, G. Chromen-based TNF-alpha converting enzyme (TACE) inhibitors: Design, synthesis, and biological evaluation (2008), Bioorg. Med. Chem., 16, 530-535.
[Condon 2007] Condon, J.S.; Joseph-McCarthy, D.; Levin, J.I.; Lombart, H.; Lovering, F.E.; Sun, L.; Wang, W.; Xu, W.; Zhang, Y. Identification of potent and selective TACE inhibitors via the S1 pocket (2007), Bioorg. Med. Chem. Lett., 17, 34-39.
[Walcheck 2006] Walcheck, B.; Herrera, A.H.; St.Hill, C.; Mattila, P.E.; Whitney, A.R.; De Leo, F.R. ADAM17 activity during human neutrophil activation and apoptosis (2006), Eur. J. Immunol., 36, 968-976.
[Schaff 2008] Schaff, U.; Mattila, P.E.; Simon, S.I.; Walcheck, B. Neutrophil adhesion to E-selectin under shear promotes the redistribution and co-clustering of ADAM17 and its proteolytic substrate L-selectin (2008), J. Leukocyte Biol., 83, 99-105.
[Qu 2007] Qu, D.; Wang, Y.; Esmon, N.L.; Esmon, C.T. Regulated endothelial protein C receptor shedding is mediated by tumor necrosis factor-alpha converting enzyme/ADAM17 (2007), J. Thromb. Haemost., 5, 395-402.
[Obeid 2007] Obeid, D.; Nguyen, J.; Lesavre, P.; Bauvois, B. Differential regulation of tumor necrosis factor-alpha-converting enzyme and angiotensin-converting enzyme by type I and II interferons in human normal and leukemic myeloid cells (2007), Oncogene, 26, 102-110.
[Solomon 2007] Solomon, A.; Akabayov, B.; Frenkel, A.; Milla, M.E.; Sagi, I. Key feature of the catalytic cycle of TNF-alpha converting enzyme involves communication between distal protein sites and the enzyme catalytic core (2007), Proc. Natl. Acad. Sci. USA, 104, 4931-4936.
[Ingram 2006] Ingram, R.N.; Orth, P.; Strickland, C.L.; Le, H.V.; Madison, V.; Beyer, B.M. Stabilization of the autoproteolysis of TNF-alpha converting enzyme (TACE) results in a novel crystal form suitable for structure-based drug design studies (2006), Protein Eng., 19, 155-161.
[Kirkegaard 2008] Kirkegaard, T.; Naresh, A.; Sabine, V.S.; Tovey, S.M.; Edwards, J.; Dunne, B.; Cooke, T.G.; Jones, F.E.; Bartlett, J.M. Expression of tumor necrosis factor alpha converting enzyme in endocrine cancers (2008), Am. J. Clin. Pathol., 129, 735-743.
[Mazzola 2008] Mazzola, R.D.; Zhu, Z.; Sinning, L.; McKittrick, B.; Lavey, B.; Spitler, J.; Kozlowski, J.; Neng-Yang, S.; Zhou, G.; Guo, Z.; Orth, P.; Madison, V.; Sun, J.; Lundell, D.; Niu, X. Discovery of novel hydroxamates as highly potent tumor necrosis factor-alpha converting enzyme inhibitors, Part II Optimization of the S3 pocket (2008), Bioorg. Med. Chem. Lett., 18, 5809-5814.
[Murumkar 2009] Murumkar, P.R.; Gupta, S.D.; Zambre, V.P.; Giridhar, R.; Yadav, M.R. Development of predictive 3D-QSAR CoMFA and CoMSIA models for beta-aminohydroxamic acid-derived tumor necrosis factor-alpha converting enzyme inhibitors (2009), Chem. Biol. Drug Des., 73, 97-107.
[Bostanci 2008] Bostanci, N.; Emingil, G.; Afacan, B.; Han, B.; Ilgenli, T.; Atilla, G.; Hughes, F.J.; Belibasakis, G.N. Tumor necrosis factor-alpha-converting enzyme (TACE) levels in periodontal diseases (2008), J. Dent. Res., 87, 273-277.
[Serwin 2008] Serwin, A.B.; Sokolowska, M.; Dylejko, E.; Chodynicka, B. Tumour necrosis factor (TNF-alpha) alpha converting enzyme and soluble TNF-alpha receptor type 1 in psoriasis patients in relation to the chronic alcohol consumption (2008), J. Eur. Acad. Dermatol. Venereol., 22, 712-717.
[Zhu 2008] Zhu, Z.; Mazzola, R.; Sinning, L.; McKittrick, B.; Niu, X.; Lundell, D.; Sun, J.; Orth, P.; Guo, Z.; Madison, V.; Ingram, R.; Beyer, B.M. Discovery of novel hydroxamates as highly potent tumor necrosis factor-alpha converting enzyme inhibitors: Part I--discovery of two binding modes (2008), J. Med. Chem., 51, 725-736.
[Morange 2008] Morange, P.E.; Tregouet, D.A.; Godefroy, T.; Saut, N.; Bickel, C.; Rupprecht, H.J.; Lackner, K.; Barbaux, S.; Poirier, O.; Peiretti, F.; Nalbone, G.; Juhan-Vague, I.; Blankenberg, S.; Tiret, L. Polymorphisms of the tumor necrosis factor-alpha (TNF) and the TNF-alpha converting enzyme (TACE/ADAM17) genes in relation to cardiovascular mortality: the AtheroGene study (2008), J. Mol. Med., 86, 1153-1161.
[Hung 2008] Hung, T.H.; Chen, S.F.; Hsieh, C.C.; Hsu, J.J.; Li, M.J.; Yeh, Y.L.; Hsieh, T.T. Tumor necrosis factor-alpha converting enzyme in the human placenta throughout gestation (2008), Reprod. Sci., 15, 195-209.
[Willems 2010] Willems, S.H.; Tape, C.J.; Stanley, P.L.; Taylor, N.A.; Mills, I.G.; Neal, D.E.; McCafferty, J.; Murphy, G. Thiol isomerases negatively regulate the cellular shedding activity of ADAM17 (2010), Biochem. J., 428, 439-450.
[Peng 2010] Peng, M.; Guo, S.; Yin, N.; Xue, J.; Shen, L.; Zhao, Q.; Zhang, W. Ectodomain shedding of Fcalpha receptor is mediated by ADAM10 and ADAM17 (2010), Immunology, 130, 83-91.
[Ratchford 2010] Ratchford, A.M.; Baker, O.J.; Camden, J.M.; Rikka, S.; Petris, M.J.; Seye, C.I.; Erb, L.; Weisman, G.A. P2Y2 nucleotide receptors mediate metalloprotease-dependent phosphorylation of epidermal growth factor receptor and ErbB3 in human salivary gland cells (2010), J. Biol. Chem., 285, 7545-7555.
[Oksala 2009] Oksala, N.; Levula, M.; Airla, N.; Pelto-Huikko, M.; Ortiz, R.M.; Jaervinen, O.; Salenius, J.P.; Ozsait, B.; Komurcu-Bayrak, E.; Erginel-Unaltuna, N.; Huovila, A.P.; Kytoemaeki, L.; Soini, J.T.; Kaehoenen, M.; Karhunen, P.J.; Laaksonen, R.; Lehtimaeki, T. ADAM-9, ADAM-15, and ADAM-17 are upregulated in macrophages in advanced human atherosclerotic plaques in aorta and carotid and femoral arteries--Tampere vascular study (2009), Ann. Med., 41, 279-290.
[Hiasa 2009] Hiasa, M.; Abe, M.; Nakano, A.; Oda, A.; Amou, H.; Kido, S.; Takeuchi, K.; Kagawa, K.; Yata, K.; Hashimoto, T.; Ozaki, S.; Asaoka, K.; Tanaka, E.; Moriyama, K.; Matsumoto, T. GM-CSF and IL-4 induce dendritic cell differentiation and disrupt osteoclastogenesis through M-CSF receptor shedding by up-regulation of TNF-alpha converting enzyme (TACE) (2009), Blood, 114, 4517-4526.
[Maeaettae 2009] Maeaettae, J.A.; Olli, K.; Henttinen, T.; Tuittila, M.T.; Elenius, K.; Salmivirta, M. Removal of cell surface heparan sulfate increases TACE activity and cleavage of ErbB4 receptor (2009), BMC Cell Biol., 10, 5-12.
[Brill 2009] Brill, A.; Chauhan, A.K.; Canault, M.; Walsh, M.T.; Bergmeier, W.; Wagner, D.D. Oxidative stress activates ADAM17/TACE and induces its target receptor shedding in platelets in a p38-dependent fashion (2009), Cardiovasc. Res., 84, 137-144.
[Xu 2010] Xu, J.; Liu, X.; Chen, J.; Zacharek, A.; Cui, X.; Savant-Bhonsale, S.; Chopp, M.; Liu, Z. Cell-cell interaction promotes rat marrow stromal cell differentiation into endothelial cell via activation of TACE/TNF-alpha signaling (2010), Cell Transplant., 19, 43-53.
[Saha 2010] Saha, A.; Backert, S.; Hammond, C.E.; Gooz, M.; Smolka, A.J. Helicobacter pylori CagL activates ADAM17 to induce repression of the gastric H, K-ATPase alpha subunit (2010), Gastroenterology, 139, 239-248.
[Sisto 2009a] Sisto, M.; Lisi, S.; Lofrumento, D.D.; Caprio, S.; Mitolo, V.; DAmore, M. TNF blocker drugs modulate human TNF-alpha-converting enzyme pro-domain shedding induced by autoantibodies (2009), Immunobiology, 215, 874-883.
[Sisto 2009b] Sisto, M.; Lisi, S.; Lofrumento, D.D.; Frassanito, M.A.; Cucci, L.; DAmore, S.; Mitolo, V.; DAmore, M. Induction of TNF-alpha-converting enzyme-ectodomain shedding by pathogenic autoantibodies (2009), Int. Immunol., 21, 1341-1349.
[Yin 2009] Yin, J.; Yu, F. ERK1/2 mediate wounding- and G-protein-coupled receptor ligands -induced EGFR activation via regulating ADAM17 and HB-EGF shedding (2009), Invest. Ophthalmol. Vis. Sci., 50, 132-139.
[Feng 2009] Feng, W.F.; Zhao, Y.B.; Huang, W.; Yang, Y.Z. Molecular modeling and biological effects of peptidomimetic inhibitors of TACE activity (2009), J. Enzyme Inhib. Med. Chem., 25, 459-466.
[Szalad 2009] Szalad, A.; Katakowski, M.; Zheng, X.; Jiang, F.; Chopp, M. Transcription factor Sp1 induces ADAM17 and contributes to tumor cell invasiveness under hypoxia (2009), J. Exp. Clin. Cancer Res., 28, 129.
[Boutet 2009] Boutet, P.; Agüera-Gonzalez, S.; Atkinson, S.; Pennington, C.; Edwards, D.; Murphy, G.; Reyburn, H.; Valés-Gómez, M. Cutting edge: The metalloproteinase ADAM17/TNF-alpha-converting enzyme regulates proteolytic shedding of the MHC class I-related chain B protein (2009), J. Immunol., 182, 49-53.
[Wang 2010] Wang, Y.; Zhang, A.C.; Ni, Z.; Herrera, A.; Walcheck, B. ADAM17 activity and other mechanisms of soluble L-selectin production during death receptor-induced leukocyte apoptosis (2010), J. Immunol., 184, 4447-4454.
[Liu 2009a] Liu, Y.; Wang, Z.; Ji, Y.; Li, F. siRNA of ADAM17 gene induces apoptosis, proliferation inhibition and enhances the effects of genistein on HepG2 cells (2009), J. Nanjing Med. Univ., 23, 127-131.
[Hurst 2009] Hurst, L.A.; Bunning, R.A.; Couraud, P.O.; Romero, I.A.; Weksler, B.B.; Sharrack, B.; Woodroofe, M.N. Expression of ADAM-17, TIMP-3 and fractalkine in the human adult brain endothelial cell line, hCMEC/D3, following pro-inflammatory cytokine treatment (2009), J. Neuroimmunol., 210, 108-112.
[Vahdat 2010] Vahdat, A.M.; Reiners, K.S.; Simhadri, V.L.; Eichenauer, D.A.; Boell, B.; Chalaris, A.; Simhadri, V.R.; Wiegmann, K.; Krell, H.W.; Rose-John, S.; Engert, A.; von Strandmann, E.P.; Hansen, H.P. TNF-alpha-converting enzyme (TACE/ADAM17)-dependent loss of CD30 induced by proteasome inhibition through reactive oxygen species (2010), Leukemia, 24, 51-57.
[Kwak 2009] Kwak, H.I.; Mendoza, E.A.; Bayless, K.J. ADAM17 co-purifies with TIMP-3 and modulates endothelial invasion responses in three-dimensional collagen matrices (2009), Matrix Biol., 28, 470-479.
[Wu 2011] Wu, K.; Liao, M.; Liu, B.; Deng, Z. ADAM-17 over-expression in gallbladder carcinoma correlates with poor prognosis of patients (2011), Med. Oncol., 28, 475-480.
[Junyent 2009] Junyent, M.; Parnell, L.D.; Lai, C.Q.; Arnett, D.K.; Tsai, M.Y.; Kabagambe, E.K.; Straka, R.J.; Province, M.; An, P.; Smith, C.E.; Lee, Y.C.; Borecki, I.; Ordovas, J.M. ADAM17_i33708A>G polymorphism interacts with dietary n-6 polyunsaturated fatty acids to modulate obesity risk in the Genetics of Lipid Lowering Drugs and Diet Network study (2009), Nutr. Metab. Cardiovasc. Dis., 20, 698-705.
[Bostanci 2009] Bostanci, N.; Reddi, D.; Rangarajan, M.; Curtis, M.A.; Belibasakis, G.N. Porphyromonas gingivalis stimulates TACE production by T cells (2009), Oral Microbiol. Immunol., 24, 146-151.
[Yu 2010] Yu, W.; Tong, L.; Kim, S.; Wong, M.; Chen, L.; Yang, D.; Shankar, B.; Lavey, B.; Zhou, G.; Kosinski, A.; Rizvi, R.; Li, D.; Feltz, R.; Piwinski, J.; Rosner, K.; Shih, N.; Siddiqui, M.; Guo, Z.; Orth, P.; Shah, H.; Sun, J.; Umland, S.; Lundell, D.; Niu, X. Biaryl substituted hydantoin compounds as TACE inhibitors (2010), Bioorg. Med. Chem. Lett., 20, 5286-5289.
[Lee 2011] Lee, J.H.; Choi, Y.J.; Heo, S.H.; Lee, J.M.; Cho, J.Y. Tumor necrosis factor-alpha converting enzyme (TACE) increases RANKL expression in osteoblasts and serves as a potential biomarker of periodontitis (2011), BMB Rep., 44, 473-477.
[Baumgart 2010] Baumgart, A.; Seidl, S.; Vlachou, P.; Michel, L.; Mitova, N.; Schatz, N.; Specht, K.; Koch, I.; Schuster, T.; Grundler, R.; Kremer, M.; Fend, F.; Siveke, J.; Peschel, C.; Duyster, J.; Dechow, T. ADAM17 regulates epidermal growth factor receptor expression through the activation of Notch1 in non-small cell lung cancer (2010), Cancer Res., 70, 5368-5378.
[Zhao 2011] Zhao, Y.; Yu, J.; Gu, J.; Huang, W. The evaluation of inhibitive effectiveness of the tumour necrosis factor-alpha converting enzyme selective inhibitors by HPLC (2011), J. Enzyme Inhib. Med. Chem., 26, 181-187.
[Malapeira 2011] Malapeira, J.; Esselens, C.; Bech-Serra, J.; Canals, F.; Arribas, J. ADAM17 (TACE) regulates TGFbeta signaling through the cleavage of vasorin (2011), Oncogene, 30, 1912-1922.
[Kuruppu 2014] Kuruppu, S.; Rajapakse, N.W.; Minond, D.; Smith, A.I. Production of soluble neprilysin by endothelial cells (2014), Biochem. Biophys. Res. Commun., 446, 423-427.
[Vahidi 2014] Vahidi, A.; Glenn, G.; Van Der Geer, P. Identification and mutagenesis of the TACE and gamma-secretase cleavage sites in the colony-stimulating factor 1 receptor (2014), Biochem. Biophys. Res. Commun., 450, 782-787.
[Wang 2013] Wang, Y.; Wu, J.; Newton, R.; Bahaie, N.; Long, C.; Walcheck, B. ADAM17 cleaves CD16b (FcgammaRIIIb) in human neutrophils (2013), Biochim. Biophys. Acta, 1833, 680-685.
[Xiao 2012] Xiao, L.; Lin, P.; Lin, F.; Liu, X.; Qin, W.; Zou, H.; Guo, L.; Liu, W.; Wang, S.; Yu, X. ADAM17 targets MMP-2 and MMP-9 via EGFR-MEK-ERK pathway activation to promote prostate cancer cell invasion (2012), Int. J. Oncol., 40, 1714-1724.
[Breshears 2012] Breshears, L.M.; Schlievert, P.M.; Peterson, M.L. A disintegrin and metalloproteinase 17 (ADAM17) and epidermal growth factor receptor (EGFR) signaling drive the epithelial response to Staphylococcus aureus toxic shock syndrome toxin-1 (TSST-1) (2012), J. Biol. Chem., 287, 32578-32587.
[Minond 2012] Minond, D.; Cudic, M.; Bionda, N.; Giulianotti, M.; Maida, L.; Houghten, R.; Fields, G. Discovery of novel inhibitors of a disintegrin and metalloprotease 17 (ADAM17) using glycosylated and non-glycosylated substrates (2012), J. Biol. Chem., 287, 36473-36487.
[Stawikowska 2013] Stawikowska, R.; Cudic, M.; Giulianotti, M.; Houghten, R.; Fields, G.; Minond, D. Activity of ADAM17 (a disintegrin and metalloprotease 17) is regulated by its noncatalytic domains and secondary structure of its substrates (2013), J. Biol. Chem., 288, 22871-22879.
[Patel 2014] Patel, V.B.; Clarke, N.; Wang, Z.; Fan, D.; Parajuli, N.; Basu, R.; Putko, B.; Kassiri, Z.; Turner, A.J.; Oudit, G.Y. Angiotensin II induced proteolytic cleavage of myocardial ACE2 is mediated by TACE/ADAM-17: a positive feedback mechanism in the RAS (2014), J. Mol. Cell. Cardiol., 66, 167-176.
[Oikawa 2014] Oikawa, H.; Maesawa, C.; Tatemichi, Y.; Nishinari, Y.; Nishiya, M.; Mizugai, H.; Ikeda, A.; Oikawa, K.; Takikawa, Y.; Masuda, T. A disintegrin and metalloproteinase 17 (ADAM17) mediates epidermal growth factor receptor transactivation by angiotensin II on hepatic stellate cells (2014), Life Sci., 97, 137-144.
[Lin 2012] Lin, P.; Sun, X.; Feng, T.; Zou, H.; Jiang, Y.; Liu, Z.; Zhao, D.; Yu, X. ADAM17 regulates prostate cancer cell proliferation through mediating cell cycle progression by EGFR/PI3K/AKT pathway (2012), Mol. Cell. Biochem., 359, 235-243.
[Liu 2014] Liu, S.; Liu, S.; Wang, Y.; Liao, Z. The P2/P2 sites affect the substrate cleavage of TNF-alpha converting enzyme (TACE) (2014), Mol. Immunol., 62, 122-128.
[Jing 2015] Jing, Y.; Ni, Z.; Wu, J.; Higgins, L.; Markowski, T.; Kaufman, D.; Walcheck, B. Identification of an ADAM17 cleavage region in human CD16 (FcgammaRIII) and the engineering of a non-cleavable version of the receptor in NK cells (2015), PLoS ONE, 10, e121788.
[Raikwar 2014] Raikwar, N.; Liu, K.; Thomas, C. N-terminal cleavage and release of the ectodomain of Flt1 is mediated via ADAM10 and ADAM 17 and regulated by VEGFR2 and the Flt1 intracellular domain (2014), PLoS ONE, 9, e112794.
[Rizza 2015] Rizza, S.; Copetti, M.; Cardellini, M.; Menghini, R.; Pecchioli, C.; Luzi, A.; Di Cola, G.; Porzio, O.; Ippoliti, A.; Romeo, F.; Pellegrini, F.; Federici, M. A score including ADAM17 substrates correlates to recurring cardiovascular event in subjects with atherosclerosis (2015), Atherosclerosis, 239, 459-464 .
[Duesterhoeft 2015] Duesterhoeft, S.; Michalek, M.; Kordowski, F.; Oldefest, M.; Sommer, A.; Roeseler, J.; Reiss, K.; Groetzinger, J.; Lorenzen, I. Extracellular juxtamembrane segment of ADAM17 interacts with membranes and is essential for its shedding activity (2015), Biochemistry, 54, 5791-5801 .
[Groth 2016] Groth, E.; Pruessmeyer, J.; Babendreyer, A.; Schumacher, J.; Pasqualon, T.; Dreymueller, D.; Higashiyama, S.; Lorenzen, I.; Groetzinger, J.; Cataldo, D.; Ludwig, A. Stimulated release and functional activity of surface expressed metalloproteinase ADAM17 in exosomes (2016), Biochim. Biophys. Acta, 1863, 2795-2808 .
[Qian 2016] Qian, M.; Shen, X.; Wang, H. The distinct role of ADAM17 in APP proteolysis and microglial activation related to Alzheimer's disease (2016), Cell. Mol. Neurobiol., 36, 471-482 .
[Shen 2018] Shen, M.; Hu, M.; Fedak, P.; Oudit, G.; Kassiri, Z. Cell-specific functions of ADAM17 regulate the progression of thoracic aortic aneurysm (2018), Circ. Res., 123, 372-388 .
[Arai 2018] Arai, J.; Goto, K.; Tanoue, Y.; Ito, S.; Muroyama, R.; Matsubara, Y.; Nakagawa, R.; Kaise, Y.; Lim, L.A.; Yoshida, H.; Kato, N. Enzymatic inhibition of MICA sheddase ADAM17 by lomofungin in hepatocellular carcinoma cells (2018), Int. J. Cancer, 143, 2575-2583 .
[Li 2019] Li, W.; Wang, D.; Sun, X.; Zhang, Y.; Wang, L.; Suo, J. ADAM17 promotes lymph node metastasis in gastric cancer via activation of the Notch and Wnt signaling pathways (2019), Int. J. Mol. Med., 43, 914-926 .
[Pavlenko 2019] Pavlenko, E.; Cabron, A.; Arnold, P.; Dobert, J.; Rose-John, S.; Zunke, F. Functional characterization of colon cancer-associated mutations in ADAM17 Modifications in the pro-domain interfere with trafficking and maturation (2019), Int. J. Mol. Sci., 20, E2198 .
[Yoneyama 2017] Yoneyama, T.; Gorry, M.; Miller, M.; Gaither-Davis, A.; Lin, Y.; Moss, M.; Griffith, L.; Lauffenburger, D.; Stabile, L.; Herman, J.; Vujanovic, N. Modification of proteolytic activity matrix analysis (PrAMA) to measure ADAM10 and ADAM17 sheddase activities in cell and tissue lysates (2017), J. Cancer, 8, 3916-3932 .
[Knapinska 2015] Knapinska, A.M.; Dreymuller, D.; Ludwig, A.; Smith, L.; Golubkov, V.; Sohail, A.; Fridman, R.; Giulianotti, M.; LaVoi, T.M.; Houghten, R.A.; Fields, G.B.; Minond, D. SAR studies of exosite-binding substrate-selective inhibitors of a disintegrin and metalloprotease 17 (ADAM17) and application as selective in vitro probes (2015), J. Med. Chem., 58, 5808-5824 .
[Udechukwu 2017] Udechukwu, M.; Tsopmo, A.; Mawhinney, H.; He, R.; Kienesberger, P.; Udenigwe, C. Inhibition of ADAM17/TACE activity by zinc-chelating rye secalin-derived tripeptides and analogues (2017), RSC Adv., 7, 26361-26369 .
[Lorenzen 2016] Lorenzen, I.; Lokau, J.; Korpys, Y.; Oldefest, M.; Flynn, C.M.; Kuenzel, U.; Garbers, C.; Freeman, M.; Groetzinger, J.; Duesterhoeft, S. Control of ADAM17 activity by regulation of its cellular localisation (2016), Sci. Rep., 6, 35067 .
[Folkesson 2015] Folkesson, M.; Li, C.; Frebelius, S.; Swedenborg, J.; Wagsaeter, D.; Williams, K.J.; Eriksson, P.; Roy, J.; Liu, M.L. Proteolytically active ADAM10 and ADAM17 carried on membrane microvesicles in human abdominal aortic aneurysms (2015), Thromb. Haemost., 114, 1165-1174 .